Theoretical model for metabolism of alcohol in the brain
The synaptoneurosome transcriptome: a model for profiling the molecular effects of alcohol. D Most, et al. Pharmacogenomics J. ;15(2):177-188. PMC4334750, Figure 6

Theoretical model for metabolism of alcohol in the brain. Alcohol-responsive mRNAs associated with alcohol metabolism and the glutamate metabolic pathway in synaptoneurosomes. Upregulated mRNAs are shown in red, and downregulated mRNAs are in green.

Text mining of the figure suggests these Homo sapiens genes: GPT2, GLUD1, GRINA, GRIP2
